Signed pathway graph from Reactome. Organism: Homo sapiens.

- Basigin:CD98hc complex is a complex of BSG
- Basigin homodimer is a complex of BSG
- Basigin bound to integrins is a complex of BSG
- Caveolin-1 bound to Basigin is a complex of BSG, CAV1
- Basigin:MMP1 is a complex of MMP1, BSG
- Basigin:Mannose-carrying cell recognition molecules is a complex of Mannose-carrying cell recognition molecules, BSG
- Basigin bound to MCTs is a complex of Monocarboxylate Transporter Set, BSG
- Basigin bound to CyPA is a complex of Heparan Sulphate, BSG, PPIA
- CyP60 complexed with Basigin is a complex of BSG, PPIL2
- Basigin bound to CD43 is a complex of SPN, BSG

Genes (6): BSG, CAV1, MMP1, PPIA, PPIL2, SPN

Pathway: Basigin interactions